AfrR regulon
Rhizobium leguminosarum bv. viciae 3841, RegPrecise 3

Biological process: 1,5-Anhydro-d-Fructose utilization
Regulator family: LacI
Regulator locus tag: RL1820
Regulog: AfrR - Rhizobiales
Regulator type: Transcription factor
Regulation mode: repressor
Size: 12 genes in 1 operons
Method: comparative genomics reconstruction; positions are relative to the first gene's start codon

Regulated operons:
- afrR-ydiF-crt-aldh-RL1824-RL1825-RL1826-RL1827-RL1828-RL1829-RL1830-RL1831. Sites: TTTTTAGATCGTTCCAAATT at -161 (score 5.8); CAATTGGAACGTTCCAAATA at -56 (score 6.2). Genes: afrR (RL1820): Transcriptional regulator for 1,5-Anhydro-d-Fructose utilization, LacI family; ydiF (RL1821): putative CoA-transferase; crt (RL1822): putative enoyl-CoA hydratase; aldh (RL1823): putative aldehyde dehydrogenase; RL1824: Sugar ABC transporter, substrate-binding protein; RL1825: Sugar ABC transporter, inner membrane protein; RL1826: Sugar ABC transporter, inner membrane protein; RL1827: Sugar ABC transporter, ATP-binding protein; RL1828: Glucose-methanol-choline (GMC) oxidoreductase:NAD binding site; RL1829: Oxidoreductase, GMC family; RL1830: putative oxidoreductase; RL1831: putative oxidoreductase protein.
